MNXR108709: 6-acetamido-2-oxohexanoate amidohydrolase

Reaction: 6-acetamido-2-oxohexanoate + H2O = acetate + 6-amino-2-oxohexanoate
Mass and charge balanced.
EC numbers: 3.5.1.17 (acyl-lysine deacylase)

The same reaction in each source database:
- KEGG R04174 (6-acetamido-2-oxohexanoate amidohydrolase): 6-Acetamido-2-oxohexanoate + H2O <=> Acetate + 6-Amino-2-oxohexanoate
- ModelSEED rxn02915 (6-Acetamido-2-oxohexanoate amidohydrolase; R04174): H2O + 2-Oxo-6-acetamidocaproate = Acetate + 2-Oxo-6-aminocaproate
